Pathway: L-histidine biosynthesis
Organism: Burkholderia mallei (strain NCTC 10229)

Class: Amino-acid biosynthesis

Sub-pathway: L-histidine from 5-phospho-alpha-D-ribose 1-diphosphate
Step 1 of 9: ATP phosphoribosyltransferase, gene hisG (BMA10229_A1787), UniProt A2S747, EC 2.4.2.17
  1-(5-phospho-beta-D-ribosyl)-ATP + diphosphate = 5-phospho-alpha-D-ribose 1-diphosphate + ATP [RHEA:18473]
  Location: Cytoplasm
  Evidence for the pathway: by sequence model
Step 1 of 9: ATP phosphoribosyltransferase regulatory subunit, gene hisZ (BMA10229_A0072), UniProt A2S2B2
  Location: Cytoplasm
  Function: Required for the first step of histidine biosynthesis. May allow the feedback regulation of ATP phosphoribosyltransferase activity by histidine.
  Evidence for the pathway: by sequence model
Step 2 of 9: Phosphoribosyl-ATP pyrophosphatase, gene hisE (BMA10229_A1796), UniProt A2S756, EC 3.6.1.31
  1-(5-phospho-beta-D-ribosyl)-ATP + H2O = 1-(5-phospho-beta-D-ribosyl)-5'-AMP + diphosphate + H(+) [RHEA:22828]
  Location: Cytoplasm
  Evidence for the pathway: by sequence model
Step 3 of 9: Phosphoribosyl-AMP cyclohydrolase, gene hisI (BMA10229_A1795), UniProt A2S755, EC 3.5.4.19
  1-(5-phospho-beta-D-ribosyl)-5'-AMP + H2O = 1-(5-phospho-beta-D-ribosyl)-5-[(5-phospho-beta-D-ribosylamino)methylideneamino]imidazole-4-carboxamide [RHEA:20049]
  Cofactors: Mg(2+), Zn(2+)
  Location: Cytoplasm
  Function: Catalyzes the hydrolysis of the adenine ring of phosphoribosyl-AMP.
  Evidence for the pathway: by sequence model
Step 4 of 9: 1-(5-phosphoribosyl)-5-[(5-phosphoribosylamino)methylideneamino] imidazole-4-carboxamide isomerase, gene hisA (BMA10229_A1793), UniProt A2S753, EC 5.3.1.16
  1-(5-phospho-beta-D-ribosyl)-5-[(5-phospho-beta-D-ribosylamino)methylideneamino]imidazole-4-carboxamide = 5-[(5-phospho-1-deoxy-D-ribulos-1-ylimino)methylamino]-1-(5-phospho-beta-D-ribosyl)imidazole-4-carboxamide [RHEA:15469]
  Location: Cytoplasm
  Evidence for the pathway: by sequence model
Step 5 of 9: Imidazole glycerol phosphate synthase subunit HisF, gene hisF (BMA10229_A1794), UniProt A2S754, EC 4.3.2.10
  5-[(5-phospho-1-deoxy-D-ribulos-1-ylimino)methylamino]-1-(5-phospho-beta-D-ribosyl)imidazole-4-carboxamide + L-glutamine = D-erythro-1-(imidazol-4-yl)glycerol 3-phosphate + 5-amino-1-(5-phospho-beta-D-ribosyl)imidazole-4-carboxamide + L-glutamate + H(+) [RHEA:24793]
  Location: Cytoplasm
  Evidence for the pathway: by sequence model
Step 6 of 9: Imidazoleglycerol-phosphate dehydratase, gene hisB (BMA10229_A1790), UniProt A2S750, EC 4.2.1.19
  D-erythro-1-(imidazol-4-yl)glycerol 3-phosphate = 3-(imidazol-4-yl)-2-oxopropyl phosphate + H2O [RHEA:11040]
  Location: Cytoplasm
  Evidence for the pathway: by sequence model
